EC 2.7.7.12: UDP-glucose-hexose-1-phosphate uridylyltransferase (BRENDA) (part 3 of 4)
Reaction: UDP-alpha-D-glucose + alpha-D-galactose 1-phosphate = alpha-D-glucose 1-phosphate + UDP-alpha-D-galactose

Function:
- homology modeling of the three-dimensional protein structure, overview; Gracilaria changii [Siow 2012]
- drug target (galactose-1-phosphate uridyltransferase (GALT) provides immune protection in the murine model, and confers partial cross protection against heterologous APP sevorars. The enzyme is an effective cross-protective antigen, which can be used as a potential vaccine candidate against multiple Actinobacillus leuropneumoniae serotypes. An in vivo-induced antigen of Actinobacillus pleuropneumoniae serovar 5b strain L20, provides immunoprotection against serovar 1 strain MS71); Actinobacillus pleuropneumoniae [Zhang 2018]
- evolution (GALT belongs to the histidine triad family of transferases); Escherichia coli, Homo sapiens [McCorvie 2011]
- malfunction (Duarte galactosemia results from partial impairment of galactose-1-phosphate uridylyltransferase); Homo sapiens [Carney 2009]
- malfunction (a galactose-1 phosphate uridylyltransferase (GALT)-deficient mouse model reveals reduced fertility and growth restriction. Mutant mice experience cerebellar hypoplasia, which may result from the down-regulation of the PI3K/Akt signaling pathway); Mus musculus [Chen 2017]
- malfunction (classic galactosemia (CG) is a potentially lethal inborn error of metabolism, if untreated, that results from profound deficiency of galactose-1-phosphate. An uidylyltransferasegalactose-1-phosphate uridylyltransferase-null rat model of CG documentes phenotypes and defines the relationships among three key galactose metabolites in different tissues and across post-natal development); Rattus norvegicus [Rasmussen 2020]
- malfunction (genetic defects of human galactose-1-phosphate uridyltransferase (hGALT) and the partial loss of enzyme function result in an altered galactose metabolism with serious long-term developmental impairment of organs in classic galactosemia patients. GALT deficiency (classic galactosemia) leads to an accumulation of galactose-1-phosphate, is associated with a potentially lethal acute hepatotoxic syndrome, unless affected newborns are kept under a galactose-restricted diet. Endogenously synthesized galactose however, can exert chronic cell toxic effects and worsen the prospects of patient son longer terms. Most patients suffer from a cognitive impairment, from speech defects, motor function disturbances, and a hypergonadotropic hypogonadism in female patients. The metabolic induction of galactosemia-like phenotypes in healthy epithelial/neuronal cells can support studies on the molecular pathomechanisms in classic galactosemia, in particular under conditions of low galactose stress and residual GALT activity); Homo sapiens [Janes 2020]
- malfunction (reduced galactose 1-phosphate uridylyltransferase activity is associated with the genetic disease type I galactosemia. Enzyme-deficiency results in an increase in the cellular concentration of galactose 1-phosphate. The accumulation of this toxic metabolite, combined with aberrant glycoprotein and glycolipid biosynthesis, is likely to be the major factor in molecular pathology); Homo sapiens [McCorvie 2011]
- malfunction galactosemia type I is caused by a deficiency of the galactose-1-phosphate uridylyltransferase enzyme (GALT). Galactosemic patients show accumulation of Gal, Gal-1-P, galactitol, and galactonate and decrease levels of UDP-hexoses, all are responsible of the observed phenotype. Galactosemia type I patients harbor variations along the whole sequence of the GALT gene, most variations are of the missense type and are commonly present in compound heterozygous state; Homo sapiens [De Lucca 2019]
- metabolism (enzyme in the Leloir pathway); Homo sapiens [Janes 2020]
- metabolism (galactose-1-phosphate uridylyltransferase is a key enzyme in the Leloir pathway, the main route for galactose metabolism in red algae); Gracilariopsis lemaneiformis [Li 2010]
- metabolism (the enzyme catalyzes a critical step in the Leloir pathway, overview); Escherichia coli, Homo sapiens [McCorvie 2011]
- metabolism (the enzyme catalyzes a pivotal step in the Leloir pathway of galactose metabolism, overview); Pyrobaculum aerophilum [Satomura 2012]
- metabolism (the enzyme is involved in galactose metabolism via the Leloir pathway); Pyrobaculum aerophilum [Ohshida 2020]
- metabolism enzyme of the Leloir pathway; Homo sapiens [De Lucca 2019]
- physiological function (GalT is a preferentially expressed antigen during APP infection); Actinobacillus pleuropneumoniae [Quan 2018]
- physiological function (GalT-deficient mice exhibit a subfertility phenotype in adult females and growth restriction in both sexes. The growth potential and the protein levels of the Akt(Thr308), Akt(Ser473), pan-Akt, Pdk1, and Hsp90 proteins are significantly reduced by 62.5%, 60.3%, 66%, 66%, and 50%, respectively in GalT-deficient primary fibroblast cells. Reduced expression of phosphorylated Akt proteins in the mutant cells leads to diminished phosphorylation of Gsk-3b (-74%). Protein expression of BiP and pPten are 276% and 176% higher, respectively in cells with GalT-deficiency. The mRNA abundance of Akt1, Pdpk1, Hsp90aa1 and Pi3kca genes are significantly reduced at least 2.03-, 1.37-, 2.45-, and 1.78fold, respectively in mutant fibroblasts. Both serum-fasted normal and GalT-deficient cells respond to Igf-1-induced activation of Akt phosphorylation at +15 min, but the mutant cells have lower phosphorylation levels. The steady-state protein abundance of Igf-1 receptor is also significantly reduced in mutant cells); Mus musculus [Balakrishnan 2016]
- physiological function (UDPGal is an important substrate for agar synthesis in red alga); Gracilariopsis lemaneiformis [Li 2010]

Source tissue:
- expression level of the enzyme changes during the estrous cycle in the anterior pituitary gland; Rattus norvegicus [Daude 1996]
- anterior pituitary gland; Rattus norvegicus [Daude 1996]
- cell culture (derived from anterior pituitary gland gonadotropin-producing cells in different stages of the estrous cycle: proestrus, estrus, metestrus, and diestrus); Rattus norvegicus [Daude 1996]
- erythrocyte; Homo sapiens, Oryctolagus cuniculus, Chlorocebus aethiops [Mayes 1966, Williams 1982, Williams 1978, Kelly 1981, Ellis 1983, Banroques 1981, Lai 1998, Prodan-Zitnik 2009, Lindhout 2010]
- fibroblast; Homo sapiens [Lai 1998]
- fibroblast (primary skin fibroblast); Mus musculus [Balakrishnan 2016]
- fruit; Cucumis melo [Feusi 1999]
- HEK-293 cell; Homo sapiens [Janes 2020]
- Hep-G2 cell (hepatoblastoma cell line, grown on glucose or galactose); Homo sapiens [Davit-Spraul 1994]
- hypocotyl; Glycine max [Feusi 1999]
- leukocyte; Homo sapiens [Ellis 1983]
- liver; Bos taurus, Mus musculus [Mayes 1966, Mayes 1976, Ellis 1983, Leslie 2001]
- lymphoblast; Homo sapiens [Lai 1998]
- mesocarp; Cucumis melo [Feusi 1999]
- placenta; Homo sapiens [Helmer 1981, Williams 1982]

Variants:
- Munich2 mutant with base exchange at 2252 G to T, 20-25% activity compared to wild-type, no clinical symptoms; Homo sapiens [Shin 1999]
- characterization of a large deletion spanning 8489 bp in the GALT gene accounting for the majority of disease alleles in Cypriot patients with classic galactosemia; Homo sapiens [Papachristoforou 2014]
- coexpression of wild-type and/or mutant subunits in yeast, study of dimer formation pattern and subunit assortment, mutations: S135L, F171S, F171W, H186G, Q188R, N314D, R333W, overview; Homo sapiens [Christacos 2002]
- construction and expression of bifunctional fusion protein composed of galactose-2-phosphate uridylyltransferase and UDP-galactose 4-epimerase with an intervening linker of 3 Ala residues, 20% increased Vmax compared to a mixture of the single enzymes; Escherichia coli [Tamada 1994]
- construction of transgenic mice expressing a luciferase transgene under control of a 1.9 kb fragment of the UDP-glucose-hexose-1-phosphate uridylyltransferase promotor region , activity is found in most tissues with higher than expected reporter levels in neonatal brain; Mus musculus [Leslie 2001]
- introduction of Asn and Arg at residue 188, normally Gln, in a three-dimensional model of the Escherichia coli enzyme-UMP-crystal; Escherichia coli [Lai 1999]
- native Schönstadt mutant with base exchange at 897 G to C, 15-20% activity compared to wild-type, some clinical symptoms; Homo sapiens [Shin 1999]
- A101D (mutation identified in a in patient with classic galactosemia); Homo sapiens [Choi 2014]
- A276N (mutation identified in a in patient with classic galactosemia); Homo sapiens [Choi 2014]
- C160A; Escherichia coli [Geeganage 2002]
- C160A (site-directed mutagenesis, 18fold reduced activity); Escherichia coli [Geeganage 2000]
- C160S (site-directed mutagenesis, 12fold reduced activity); Escherichia coli [Geeganage 2000]
- C52S (site-directed mutagenesis, 3000fold less active than the wild-type, no formation of reaction intermediate UMP-enzyme, low metal content, low expression level); Escherichia coli [Geeganage 1999]
- C55S (site-directed mutagenesis, 600fold less active than the wild-type, no formation of reaction intermediate UMP-enzyme, low metal content, low expression level); Escherichia coli [Geeganage 1999]
- D28Y (variant associated with type I galactosemia. 13.5% of wild-type activity); Homo sapiens [McCorvie 2013]
- E182A (site-directed mutagenesis, 50% activity compared to wild-type, normal formation of reaction intermediate UMP-enzyme, contains reduced zinc content and no iron); Escherichia coli [Geeganage 1999]
- E203K (native heterozygous mutant, reduced activity by about 50% in erythrocytes); Homo sapiens [Lai 1998]
- E291K (site-directed mutagenesis for construction of the naturally occuring mutation, 62.8% of wild-type activity, accumulation of alpha-D-galactose 1-phosphate, UDP-galactose and UDP-glucose); Homo sapiens [Riehman 2001]
- E340X/L218L/N314D (native mutant, no or nearly no enzyme activity, L218L is a silent mutation, galactosemia phenotype); Homo sapiens [Podskarbi 1996]
- F171L (site-directed mutagenesis, 10fold decreased activity); Homo sapiens [Crews 2000]
- F171S (site-directed mutagenesis for construction of the naturally occuring mutation, below 0.2% of wild-type activity, accumulation of alpha-D-galactose 1-phosphate, UDP-galactose and UDP-glucose); Homo sapiens [Riehman 2001]
- F171S (site-directed mutagenesis, no activity); Homo sapiens [Crews 2000]
- F171S (variant associated with type I galactosemia, residue is strictly conserved across species. No residual activity); Homo sapiens [McCorvie 2013]
- F171W (site-directed mutagenesis, severely reduced abundance); Homo sapiens [Crews 2000]
- F171Y (site-directed mutagenesis, 4% activity compared to wild-type, no inhibition by excess UDP-glucose); Homo sapiens [Crews 2000]
- F194L (variant associated with type I galactosemia. 11.9% of wild-type activity); Homo sapiens [McCorvie 2013]
- H115N (site-directed mutagenesis, 2.9% activity compared to wild-type, slightly reduced formation of reaction intermediate UMP-enzyme, retention of zinc and iron); Escherichia coli [Geeganage 1999]
- H140F (inactive mutant enzyme); Pyrobaculum aerophilum [Ohshida 2020]
- H140G (inactive mutant enzyme); Pyrobaculum aerophilum [Ohshida 2020]
- H140N (inactive mutant enzyme); Pyrobaculum aerophilum [Ohshida 2020]
- H164N (site-directed mutagenesis, 10000fold less active than the wild-type, no formation of reaction intermediate UMP-enzyme, low metal content, low expression level); Escherichia coli [Geeganage 1999]
- H166 A (site-directed mutagenesis, point mutation leads to shift of the enzyme activity to UDP-hexose synthase activity, formation of uridine 5'-phosphoimidazolate and alpha-D-glucose 1-phosphate from UDP-glucose and imidazole, highly reduced activity compared to H166G mutant); Escherichia coli [Ruzicka 1998]
- H166G; Escherichia coli [Thoden 1997]
- H166G (active site structure, complex of enzyme with UDP-D-galactose); Escherichia coli [Geeganage 2000]
- H166G (point mutation leads to shift of the enzyme activity to UDP-hexose synthase activity, formation of uridine 5'-phosphoimidazolate and alpha-D-glucose 1-phosphate from UDP-glucose and imidazole); Escherichia coli [Arabshahi 1996, Ruzicka 1998]
- H166G (site-directed mutagenesis); Escherichia coli [Ruzicka 1998]
- K285N (naturally occuring mutation); Homo sapiens [Karas-Kuzelicki 2008]
- K285N (site-directed mutagenesis for construction of the naturally occuring mutation, below 0.2% of wild-type activity, accumulation of alpha-D-galactose 1-phosphate, UDP-galactose and UDP-glucose); Homo sapiens [Riehman 2001]
- K285N the p.K285N allele shows a high frequency in Caucasians and is associated to null blood GALT activity and a severe clinical phenotype; Homo sapiens [De Lucca 2019]
- L139P (site-directed mutagenesis for construction of the naturally occuring mutation, 1.9% of wild-type activity, accumulation of alpha-D-galactose 1-phosphate, UDP-galactose and UDP-glucose); Homo sapiens [Riehman 2001]
- L218L/N314D (native Duarte-1 D1 variant, L218L is a silent mutation, N314D leads to 110-130% activity compared to the wild-type); Homo sapiens [Podskarbi 1996]
- L74P (variant associated with type I galactosemia, residue is strictly conserved across species. No residual activity); Homo sapiens [McCorvie 2013]
- N314D (native missense mutant Duarte D, homozygous, characteristic isoform, partial impairment of enzyme activity in human erythrocytes, fibroblasts, and transformed lymphoblasts, reduced Vmax, increased thermal lability); Homo sapiens [Lai 1998]
- N314D (naturally occuring mutation); Homo sapiens [Karas-Kuzelicki 2008, Carney 2009]
- N314D (site-directed mutagenesis for construction of the naturally occuring mutation, unaltered activity, accumulation of alpha-D-galactose 1-phosphate, UDP-galactose and UDP-glucose); Homo sapiens [Riehman 2001]
- N314D/E203K (homozygous N314D mutant with introduced cis mutation E203K does no longer show the reduced, but the full activity and increased thermolablity of mutant without E203K); Homo sapiens [Lai 1998]
- N314D/G1105C/G1391A (native Duarte-2 D2 variant with additional exchange of bases at 1323 G to A, 20-25% activity compared to wild-type, no clinical symptoms); Homo sapiens [Shin 1999]
- N314D/G1105C/G1391A (native Duarte-2 D2 variant, 40-50% activity compared to the wild-type); Homo sapiens [Podskarbi 1996]
- P183T (site-directed mutagenesis for construction of the naturally occuring mutation, 45.2% of wild-type activity, accumulation of alpha-D-galactose 1-phosphate, UDP-galactose and UDP-glucose); Homo sapiens [Riehman 2001]
- P185A (site-directed mutagenesis, reduced activity and reduced expression level compared to wild-type); Homo sapiens [Quimby 1996]
- P185C (site-directed mutagenesis, no remaining activity, same expression level compared to wild-type); Homo sapiens [Quimby 1996]
- P185D (site-directed mutagenesis, no remaining activity, same expression level compared to wild-type); Homo sapiens [Quimby 1996]
- P185E (site-directed mutagenesis, reduced activity, same expression level compared to wild-type); Homo sapiens [Quimby 1996]
- P185F (site-directed mutagenesis, no remaining activity, highly reduced expression level compared to wild-type); Homo sapiens [Quimby 1996]
- P185G (site-directed mutagenesis, reduced activity and expression level compared to wild-type); Homo sapiens [Quimby 1996]
- P185H (site-directed mutagenesis, no remaining activity, reduced expression level compared to wild-type); Homo sapiens [Quimby 1996]
- P185I (site-directed mutagenesis, no remaining activity, highly reduced expression level compared to wild-type); Homo sapiens [Quimby 1996]
- P185K (site-directed mutagenesis, no remaining activity, reduced expression level compared to wild-type); Homo sapiens [Quimby 1996]
- P185L (site-directed mutagenesis, no remaining activity, highly reduced expression level compared to wild-type); Homo sapiens [Quimby 1996]
- P185M (site-directed mutagenesis, no remaining activity, reduced expression level compared to wild-type); Homo sapiens [Quimby 1996]
- P185N (site-directed mutagenesis, no remaining activity, reduced expression level compared to wild-type); Homo sapiens [Quimby 1996]
- P185Q (site-directed mutagenesis, reduced activity, increased expression level compared to wild-type); Homo sapiens [Quimby 1996]
- P185R (site-directed mutagenesis, no remaining activity, same expression level compared to wild-type); Homo sapiens [Quimby 1996]
- P185S (site-directed mutagenesis, reduced activity, reduced expression level compared to wild-type); Homo sapiens [Quimby 1996]
- P185T (site-directed mutagenesis, no remaining activity, reduced expression level compared to wild-type); Homo sapiens [Quimby 1996]
- P185V (site-directed mutagenesis, no remaining activity, highly reduced expression level compared to wild-type); Homo sapiens [Quimby 1996]
- P185W (site-directed mutagenesis, no remaining activity, highly reduced expression level compared to wild-type); Homo sapiens [Quimby 1996]
- P185Y (site-directed mutagenesis, no remaining activity, reduced expression level compared to wild-type); Homo sapiens [Quimby 1996]
- P257T (mutation identified in a in patient with classic galactosemia); Homo sapiens [Choi 2014]
- Q168G (site-directed mutagenesis, reduced activity); Escherichia coli [Geeganage 2002]
- Q168H (site-directed mutagenesis, reduced activity); Escherichia coli [Geeganage 2002]
- Q168N; Escherichia coli [Geeganage 2002]
- Q168N (site-directed mutagenesis, 50fold reduced activity compared to wild-type, 40fold decreased kcat); Escherichia coli [Geeganage 1998]
- Q168R (in humans galactosemia causing mutation, used as a model in bacterial system, 30000fold loss of activity, 28% reduced metal ion content); Escherichia coli [Geeganage 2002]
- Q168R (site-directed mutagenesis, 270000fold reduced activity compared to wild-type, i.e. nearly no remaining activity, mutant active sites can be uridylated by 65%, with very slow deuridylylation, compared to 100% for the wild-type, reduced metal content); Escherichia coli [Geeganage 1998, Geeganage 2002]
- Q188N (site-directed mutagenesis, reduced activity); Homo sapiens [Lai 1999]
- Q188P (variant identified in a patient with classic galactosemia, introduces a missense substitution near the active site of the GALT enzyme. The variant is found in the compound heterozygous state in a child with classic galactosemia, but not in either of her parents. The patient inherited a common Q188R GALT mutation from the mother); Homo sapiens [Tran 2015]
- Q188R (20-30% activity of wild-type activity as heterodimer with wild-type subunit, no activity as homodimer); Homo sapiens [Elsevier 1996]
- Q188R (most common native mutation causing galactosemia in the white population); Homo sapiens [Lai 1999]
- Q188R (native mutant, no enzyme activity in vivo, galactosemia phenotype); Homo sapiens [Podskarbi 1996, Lai 1999, Elsevier 1996]
- Q188R (site-directed mutagenesis for construction of the naturally occuring mutation, below 0.2% of wild-type activity, accumulation of alpha-D-galactose 1-phosphate, UDP-galactose and UDP-glucose); Homo sapiens [Riehman 2001]
- Q188R (site-directed mutagenesis for expression of the mutant in Escherichia coli, nearly no activity in vitro); Homo sapiens [Lai 1999]
- Q188R the p.Q188R allele shows a high frequency in Caucasians and is associated to null blood GALT activity and a severe clinical phenotype; Homo sapiens [De Lucca 2019]
- R201H (site-directed mutagenesis for construction of the naturally occuring mutation, 62.8% of wild-type activity, accumulation of alpha-D-galactose 1-phosphate, UDP-galactose and UDP-glucose); Homo sapiens [Riehman 2001]
- R231H (site-directed mutagenesis for construction of the naturally occuring mutation, below 0.2% of wild-type activity, accumulation of alpha-D-galactose 1-phosphate, UDP-galactose and UDP-glucose); Homo sapiens [Riehman 2001]
- R258C (native mutant, 15-20% activity compared to wild-type, some clinical symptoms); Homo sapiens [Shin 1999]
- R259W (site-directed mutagenesis for construction of the naturally occuring mutation, below 0.2% of wild-type activity, accumulation of alpha-D-galactose 1-phosphate, UDP-galactose and UDP-glucose); Homo sapiens [Riehman 2001]
- R333G (native mutant, 20% activity compared to wild-type, no clinical symptoms); Homo sapiens [Shin 1999]
- R333G (variant associated with type I galactosemia, residue is strictly conserved across species. 0.6% of wild.type activtiy); Homo sapiens [McCorvie 2013]
- R333W (20-30% activity of wild-type activity as heterodimer with wild-type subunit, no activity as homodimer); Homo sapiens [Elsevier 1996]
- R333W (native mutant, catalytically inactive, galactosemic phenotype); Homo sapiens [Elsevier 1996]
- R333W (site-directed mutagenesis for construction of the naturally occuring mutation, below 0.2% of wild-type activity, accumulation of alpha-D-galactose 1-phosphate, UDP-galactose and UDP-glucose); Homo sapiens [Riehman 2001]
- R67C (site-directed mutagenesis for construction of the naturally occuring mutation, 2.3% of wild-type activity, accumulation of alpha-D-galactose 1-phosphate, UDP-galactose and UDP-glucose); Homo sapiens [Riehman 2001]
- S135L (native mutant, can be found in about 50% of galactosemia patients of African-American descent, 10fold reduced enzyme activity compared to wild-type, no steric or electrochemical changes sufficiently close to the active site to result in partial impairment of the reaction); Homo sapiens [Wells 1997]
- S135L (site-directed mutagenesis for construction of the naturally occuring mutation, 2.7% of wild-type activity, accumulation of alpha-D-galactose 1-phosphate, UDP-galactose and UDP-glucose); Homo sapiens [Riehman 2001]
- S135L the substitution p.S135L is common in Africans and is associated to a mild phenotype albeit having less than 1% residual enzymatic GALT activity; Homo sapiens [De Lucca 2019]
- S161A; Escherichia coli [Geeganage 2002]
- S161A (site-directed mutagenesis, 7000fold reduced activity compared to wild-type); Escherichia coli [Geeganage 2000]
- T350A (site-directed mutagenesis for construction of the naturally occuring mutation, 9.9% of wild-type activity, accumulation of alpha-D-galactose 1-phosphate, UDP-galactose and UDP-glucose); Homo sapiens [Riehman 2001]
- V151A (site-directed mutagenesis for construction of the naturally occuring mutation, 4.6% of wild-type activity, accumulation of alpha-D-galactose 1-phosphate, UDP-galactose and UDP-glucosey); Homo sapiens [Riehman 2001]
- W316X/N314D/G1105C/G1391A (native mutant, nearly no enzyme activity, galactosemia phenotype); Homo sapiens [Podskarbi 1996]
- Y165H (mutation identified in a in patient with classic galactosemia); Homo sapiens [Choi 2014]
- Y323D (site-directed mutagenesis for construction of the naturally occuring mutation, 9.6% of wild-type activity, accumulation of alpha-D-galactose 1-phosphate, UDP-galactose and UDP-glucose); Homo sapiens [Riehman 2001]

References:
[Tamada 1994] Tamada, Y.; Swanson, B.A.; Arabshahi, A.; Frey, P.A. Preparation and characterization of a bifunctional fusion enzyme composed of UDP-galactose 4-epimerase and galactose-1-P uridylyltransferase (1994), Bioconjug. Chem., 5, 660-665.
[Feusi 1999] Feusi, M.E.S.; Burton, J.D.; Williamson, J.D.; Pharr, D.M. Galactosyl-sucrose metabolism and UDP-galactose pyrophosphorylase from Cucumis melo L. fruit (1999), Physiol. Plant., 106, 9-16.
[Mayes 1966] Mayes, J.S.; Hansen, R.G. Galactose 1-phosphate uridyl transferase (1966), Methods Enzymol., 9, 708-713.
[Mayes 1976] Mayes, J.S. Purification, properties, and isozyme pattern of galactose-1-phosphate uridyl transferase from calf liver (1976), Arch. Biochem. Biophys., 172, 715-720.
[Helmer 1981] Helmer, G.R.; Williams, V.P. Purification of galactose-1-phosphate uridylyltransferase from human placenta (1981), Arch. Biochem. Biophys., 210, 573-580.
[Williams 1982] Williams, V.P.; Helmer, G.R.; Fried, C. Human galactose-1-phosphate uridylyltransferase: purification and comparison of the red blood cell and placental enzymes (1982), Arch. Biochem. Biophys., 216, 503-511.
[Williams 1978] Williams, V.P. Purification and some properties of galactose 1-phosphate uridylyltransferase from human red cells (1978), Arch. Biochem. Biophys., 191, 182-191.
[Kelly 1981] Kelly, S.; Sweeney, P.; Schedlbauer, L. Galactose-l-phosphate uridyl transferase activity in red cells of various animal species (1981), Experientia, 37, 550-553.
[Ellis 1983] Ellis, G.; Goldberg, D.M. Galactose-1-phosphate uridylytransferase. UDPglucose:alpha-D-galactose-1-phosphate uridylyltransferase, EC 2.7.7.12 (1983), Methods Enzym. Anal. , 3rd. Ed. (Bergmeyer, H. U. , ed. ), 3, 560-571.
[Banroques 1981] Banroques, J.; Gregori, C.; Schapira, F. Purification and characterization of human erythrocyte uridylyl transferase (1981), Biochim. Biophys. Acta, 657, 374-382.
[Arabshahi 1996] Arabshahi, A.; Ruzicka, F.J.; Geeganage, S.; Frey, P.A. Standard free energies for uridylyl group transfer by hexose-1-P uridylyltransferase and UDP-hexose synthase and for the hydrolysis of uridine 5'-phosphoimidazolate (1996), Biochemistry, 35, 3426-3428.
[Daude 1996] Daude, N.; Lestage, J.; Reichardt, J.K.; Petry, K.G. Expression of galactose-1-phosphate uridyltransferase in the anterior pituitary of rat during the estrous cycle (1996), Neuroendocrinology, 64, 42-48.
[Podskarbi 1996] Podskarbi, T.; Kohlmetz, T.; Gathof, B.S.; Kleinlein, B.; Bieger, W.P.; Gresser, U.; Shin, Y.S. Molecular characterization of Duarte-1 and Duarte-2 variants of galactose-1-phosphate uridyltransferase (1996), J. Inherit. Metab. Dis., 19, 638-644.
[Wells 1997] Wells, L.; Fridovich-Keil, J.L. Biochemical characterization of the S135L allele of galactose-1-phosphate uridylyltransferase associated with galactosaemia (1997), J. Inherit. Metab. Dis., 20, 633-642.
[Ruzicka 1998] Ruzicka, F.J.; Geeganage, S.; Frey, P.A. Kinetic mechanism of UDP-hexose synthase, a point variant of hexose-1-phosphate uridylyltransferase from Escherichia coli (1998), Biochemistry, 37, 11385-11392.
[Lai 1998] Lai, K.; Langley, S.D.; Dembure, P.P.; Hjelm, L.N.; Elsas, L.J.2nd. Duarte allele impairs biostability of galactose-1-phosphate uridyltransferase in human lymphoblasts (1998), Hum. Mutat., 11, 28-38.
[Lai 1999] Lai, K.; Willis, A.C.; Elsas, L.J. The biochemical role of glutamine 188 in human galactose-1-phosphate uridyltransferase (1999), J. Biol. Chem., 274, 6559-6566.
[Leslie 2001] Leslie, N.D.; Bai, S. Functional analysis of the mouse galactose-1-phosphate uridyl transferase (GALT)promoter (2001), Mol. Genet. Metab., 72, 31-38.
[Thoden 1997] Thoden, J.B.; Ruzicka, F.J.; Frey, P.A.; Rayment, I.; Holden, H.M. Structural analysis of the H166G site-directed mutant of galactose 1-phosphate uridylyltransferase complexed with either UDP-glucose or UDP-galactose: detailed description of the nucleotide sugar binding site (1997), Biochemistry, 36, 1212-1222.
[Davit-Spraul 1994] Davit-Spraul, A.; Pourci, M.L.; Ng, K.H.; Soni, T.; Lemonnier, A. Regulatory effects of galactose on galactose-1-phosphate uridyltransferase activity on human hepatoblastoma HepG2 cells (1994), FEBS Lett., 354, 232-236.
[Shin 1999] Shin, Y.S.; Zschocke, J.; Das, A.M.; Podskarbi, T. Molecular and biochemical basis for variants and deficiency forms of galactose-1-phosphate uridyltransferase (1999), J. Inherit. Metab. Dis., 22, 327-329.
[Quimby 1996] Quimby, B.B.; Wells, L.; Wilkinson, K.D.; Fridovich-Keil, J.L. Functional requirements of the active site position 185 in the human enzyme galactose-1-phosphate uridylyltransferase (1996), J. Biol. Chem., 271, 26835-26842.
[Elsevier 1996] Elsevier, J.P.; Wells, L.; Quimby, B.B.; Fridovich-Keil, J.L. Heterodimer formation and activity in the human enzyme galactose-1-phosphate uridylyltransferase (1996), Proc. Natl. Acad. Sci. USA, 93, 7166-7171.
[Geeganage 1998] Geeganage, S.; Frey, P.A. Transient kinetics of formation and reaction of the uridylyl-enzyme form of galactose-1-P uridylyltransferase and its Q168R-variant: insight into the molecular basis of galactosemia (1998), Biochemistry, 37, 14500-14507.
[Geeganage 1999] Geeganage, S.; Frey, P.A. Significance of metal ions in galactose-1-phosphate uridylyltransferase: an essential structural zinc and a nonessential structural iron (1999), Biochemistry, 38, 13398-13406.
[Crews 2000] Crews, C.; Wilkinson, K.D.; Wells, L.; Perkins, C.; Fridovich-Keil, J.L. Functional consequence of substitutions at residue 171 in human galactose-1-phosphate uridylyltransferase (2000), J. Biol. Chem., 275, 22847-22853.
[Geeganage 2000] Geeganage, S.; Ling, V.W.; Frey, P.A. Roles of two conserved amino acid residues in the active site of galactose-1-phosphate uridylyltransferase: an essential serine and a nonessential cysteine (2000), Biochemistry, 39, 5397-5404.
[Riehman 2001] Riehman, K.; Crews, C.; Fridovich-Keil, J.L. Relationship between genotype, activity, and galactose sensitivity in yeast expressing patient alleles of human galactose-1-phosphate uridylyltransferase (2001), J. Biol. Chem., 276, 10634-10640.
[Christacos 2002] Christacos, N.C.; Fridovich-Keil, J.L. Impact of patient mutations on heterodimer formation and function in human galactose-1-P uridylyltransferase (2002), Mol. Genet. Metab., 76, 319-326.
[Geeganage 2002] Geeganage, S.; Frey, P.A. Galactose-1-phosphate uridylyltransferase: kinetics of formation and reaction of uridylyl-enzyme intermediate in wild-type and specifically mutated uridylyltransferases (2002), Methods Enzymol., 354, 134-148.
[Karas-Kuzelicki 2008] Karas-Kuzelicki, N.; Pfeifer, V.; Lukac-Bajalo, J. Synergistic effect of high lactase activity genotype and galactose-1-phosphate uridyl transferase (GALT) mutations on idiopathic presenile cataract formation (2008), Clin. Biochem., 41, 869-874.
[Prodan-Zitnik 2009] Prodan-Zitnik, I.; Karas-Kuzelicki, N.; Lukac-Bajalo, J. Positive correlation between galactose-1-phosphate uridyltransferase (GALT) and UDP-galactose-4-epimerase (GALE) activities (2009), Clin. Biochem., 42, 1561-1564.
[Carney 2009] Carney, A.E.; Sanders, R.D.; Garza, K.R.; McGaha, L.A.; Bean, L.J.; Coffee, B.W.; Thomas, J.W.; Cutler, D.J.; Kurtkaya, N.L.; Fridovich-Keil, J.L. Origins, distribution and expression of the Duarte-2 (D2) allele of galactose-1-phosphate uridylyltransferase (2009), Hum. Mol. Genet., 18, 1624-1632.
[Satomura 2012] Satomura, T.; Hiraki, A.; Kawai, T.; Kawakami, R.; Ohshima, T.; Sakuraba, H. Expression, purification, crystallization and preliminary X-ray diffraction analysis of a galactose 1-phosphate uridylyltransferase from the hyperthermophilic archaeon Pyrobaculum aerophilum (2012), Acta Crystallogr. Sect. F, 68, 330-332.
[Lindhout 2010] Lindhout, M.; Rubio-Gozalbo, M.E.; Bakker, J.A.; Bierau, J. Direct non-radioactive assay of galactose-1-phosphate:uridyltransferase activity using high performance liquid chromatography (2010), Clin. Chim. Acta, 411, 980-983.
[McCorvie 2011] McCorvie, T.J.; Timson, D.J. The structural and molecular biology of type I galactosemia: enzymology of galactose 1-phosphate uridylyltransferase (2011), IUBMB Life, 63, 694-700.
[Li 2010] Li, M.; Sui, Z.; Kang, K.; Zhang, X.; Zhu, M.; Yan, B. Cloning and analysis of the galactose-1-phosphate uridylyltransferase (galt) gene of Gracilariopsis lemaneiformis (Rhodophyta) and correlation between gene expression and agar synthesis (2010), J. Appl. Phycol., 22, 157-164.
[Siow 2012] Siow, R.; Teo, S.; Ho, W.; Shukor, M.; Phang, S.; Ho, C. Molecular cloning and biochemical characterization of galactose-1-phosphate uridylyltransferase from Gracilaria changii (Rhodophyta) (2012), J. Phycol., 48, 155-162.
[Balakrishnan 2016] Balakrishnan, B.; Chen, W.; Tang, M.; Huang, X.; Cakici, D.D.; Siddiqi, A.; Berry, G.; Lai, K. Galactose-1 phosphate uridylyltransferase (GalT) gene: A novel positive regulator of the PI3K/Akt signaling pathway in mouse fibroblasts (2016), Biochem. Biophys. Res. Commun., 470, 205-212.
[McCorvie 2013] McCorvie, T.J.; Gleason, T.J.; Fridovich-Keil, J.L.; Timson, D.J. Misfolding of galactose 1-phosphate uridylyltransferase can result in type I galactosemia (2013), Biochim. Biophys. Acta, 1832, 1279-1293.
[Choi 2014] Choi, R.; Jo, K.I.; Ko, D.H.; Lee, D.H.; Song, J.; Jin, D.K.; Ki, C.S.; Lee, S.Y.; Kim, J.W.; Lee, Y.W.; Park, H.D. Novel GALT variations and mutation spectrum in the Korean population with decreased galactose-1-phosphate uridyltransferase activity (2014), BMC Med. Genet., 15, 94.
[Papachristoforou 2014] Papachristoforou, R.; Petrou, P.P.; Sawyer, H.; Williams, M.; Drousiotou, A. A novel large deletion encompassing the whole of the galactose-1-phosphate uridyltransferase (GALT) gene and extending into the adjacent interleukin 11 receptor alpha (IL11RA) gene causes classic galactosemia associated with additional phenotypic abnormalities (2014), JIMD Rep., 12, 91-98.
[Tran 2015] Tran, T.T.; Liu, Y.; Zwick, M.E.; Ramachandran, D.; Cutler, D.J.; Huang, X.; Berry, G.T.; Fridovich-Keil, J.L. A de novo variant in galactose-1-P uridylyltransferase (GALT) leading to classic galactosemia (2015), JIMD Rep., 19, 1-6.
[Janes 2020] Janes, V.; Grabany, S.; Delbrouck, J.; Vincent, S.P.; Gottschalk, J.; Elling, L.; Hanisch, F.G. Fluorinated galactoses inhibit galactose-1-phosphate uridyltransferase and metabolically induce galactosemia-like phenotypes in HEK-293 cells (2020), Cells, 9, 607 .
[Chen 2017] Chen, W.; Caston, R.; Balakrishnan, B.; Siddiqi, A.; Parmar, K.; Tang, M.; Feng, M.; Lai, K. Assessment of ataxia phenotype in a new mouse model of galactose-1 phosphate uridylyltransferase (GALT) deficiency (2017), J. Inherit. Metab. Dis., 40, 131-137 .
[Rasmussen 2020] Rasmussen, S.A.; Daenzer, J.M.I.; MacWilliams, J.A.; Head, S.T.; Williams, M.B.; Geurts, A.M.; Schroeder, J.P.; Weinshenker, D.; Fridovich-Keil, J.L. A galactose-1-phosphate uridylyltransferase-null rat model of classic galactosemia mimics relevant patient outcomes and reveals tissue-specific and longitudinal differences in galactose metabolism (2020), J. Inherit. Metab. Dis., 43, 518-528 .
[Quan 2018] Quan, K.; Zhu, Z.; Cao, S.; Zhang, F.; Miao, C.; Wen, X.; Huang, X.; Wen, Y.; Wu, R.; Yan, Q.; Huang, Y.; Ma, X.; Han, X.; Zhao, Q. Escherichia coli-derived outer membrane vesicles deliver galactose-1-phosphate uridyltransferase and yield partial protection against Actinobacillus pleuropneumoniae in mice (2018), J. Microbiol. Biotechnol., 28, 2095-2105 .
[De Lucca 2019] De Lucca, M.; Casique, L.; Cornejo, V. Alterations of galactose metabolism caused by deficit of galactose-1-phosphate uridylyltransferase activity An overview of galactosemia type I (2019), Molecular Nutrition: Carbohydrates (ed. Patel V.B.), 2019, 369-395 .
[Zhang 2018] Zhang, F.; Zhao, Q.; Quan, K.; Zhu, Z.; Yang, Y.; Wen, X.; Chang, Y.F.; Huang, X.; Wu, R.; Wen, Y.; Yan, Q.; Huang, Y.; Ma, X.; Han, X.; Cao, S. Galactose-1-phosphate uridyltransferase (GalT), an in vivo-induced antigen of Actinobacillus pleuropneumoniae serovar 5b strain L20, provided immunoprotection against serovar 1 strain MS71 (2018), PLoS ONE, 13, e0198207 .
[Ohshida 2020] Ohshida, T.; Hayashi, J.; Yoneda, K.; Ohshima, T.; Sakuraba, H. Unique active site formation in a novel galactose 1-phosphate uridylyltransferase from the hyperthermophilic archaeon Pyrobaculum aerophilum (2020), Proteins, 88, 669-678 .